# H16_A0970 regulon

Organism: Ralstonia metallidurans CH34
Source: RegPrecise 3
Regulator type: Transcription factor
Size: 1 genes in 1 operons
Method: comparative genomics reconstruction; positions are relative to the first gene's start codon

Regulated operons:
Operon h16_A0972
  Site: ACAGATACAGATGC-(11)-ATCGTAACAGGGCG-(8)-ACATCTGTTCTGGT-(11)-TGGCTTGTGCCTGT at -549 (score 20.6)
  h16_A0972 (Rmet_0869): putative FAD dependent oxidoreductase

Regulator family: GntR/MocR
Regulator locus tag: Rmet_0868
Regulog: H16_A0970 - Ralstonia
